MNXR182044: quinone reductase

Reaction: 2-demethylmenaquinone-11 (MNXM17200) + H(+) (MNXM1) + NADPH (MNXM738702) = NADP(+) (MNXM5) + 2-demethylmenaquinol-11 (MNXM8524)
Mass and charge balanced.
Compounds:
- 2-demethylmenaquinone-11 (MNXM17200; metacycM:CPD-9969), C65H94O2, charge 0, SMILES CC(C)=CCC/C(C)=C/CC/C(C)=C/CC/C(C)=C/CC/C(C)=C/CC/C(C)=C/CC/C(C)=C/CC/C(C)=C/CC/C(C)=C/CC/C(C)=C/CC/C(C)=C/CC1=CC(=O)C2=C(C=CC=C2)C1=O
- H(+) (MNXM1; mnx:PROTON), H, charge 1, SMILES [H+]
- NADPH (MNXM738702; chebi:57783), C21H26N7O17P3, charge -4, SMILES NC(=O)C1=CN([C@@H]2O[C@H](COP(=O)([O-])OP(=O)([O-])OC[C@H]3O[C@@H](N4C=NC5=C4N=CN=C5N)[C@H](OP(=O)([O-])[O-])[C@@H]3O)[C@@H](O)[C@H]2O)C=CC1
- NADP(+) (MNXM5; chebi:58349), C21H25N7O17P3, charge -3, SMILES NC(=O)C1=CC=C[N+]([C@@H]2O[C@H](COP(=O)([O-])OP(=O)([O-])OC[C@H]3O[C@@H](N4C=NC5=C4N=CN=C5N)[C@H](OP(=O)([O-])[O-])[C@@H]3O)[C@@H](O)[C@H]2O)=C1
- 2-demethylmenaquinol-11 (MNXM8524; chebi:84548), C65H96O2, charge 0, SMILES CC(C)=CCC/C(C)=C/CC/C(C)=C/CC/C(C)=C/CC/C(C)=C/CC/C(C)=C/CC/C(C)=C/CC/C(C)=C/CC/C(C)=C/CC/C(C)=C/CC/C(C)=C/CC1=CC(O)=C2C=CC=CC2=C1O
EC numbers: 1.6.5.2 (NAD(P)H dehydrogenase (quinone))

The same reaction in each source database:
- ModelSEED rxn36804 (quinone reductase; DT-diaphorase; NAD(P)H dehydrogenase; NAD(P)H dehydrogenase (quinone); NAD(P)H menadione reductase; NAD(P)H-quinone dehydrogenase; NAD(P)H-quinone oxidoreductase; NAD(P)H2 dehydrogenase (quinone); NAD(P)H: (quinone-acceptor)oxidoreductase; NAD(P)H: menadione oxidoreductase; NAD(P)H:(quinone-acceptor) oxidoreductase; NAD(P)H:quinone oxidoreductase; NADH-menadione reductase; NQO1; NQOR-RXN.c.metaexp.CPD-12120_CPD-9969_NADP_NADPH; QR1; dehydrogenase, reduced nicotinamide adenine dinucleotide (phosphate, quinone); diaphorase; flavoprotein NAD(P)H-quinone reductase; menadione oxidoreductase; menadione reductase; naphthoquinone reductase; p-benzoquinone reductase; phylloquinone reductase; reduced NAD(P)H dehydrogenase; reduced nicotinamide-adenine dinucleotide (phosphate) dehydrogenase; viologen accepting pyridine nucleotide oxidoreductase; vitamin K reductase; vitamin-K reductase): NADPH + H+ + DMK-11 = NADP + DMKH2-11
- ModelSEED rxn36880 (quinone reductase; DT-diaphorase; NAD(P)H dehydrogenase; NAD(P)H dehydrogenase (quinone); NAD(P)H menadione reductase; NAD(P)H-quinone dehydrogenase; NAD(P)H-quinone oxidoreductase; NAD(P)H2 dehydrogenase (quinone); NAD(P)H: (quinone-acceptor)oxidoreductase; NAD(P)H: menadione oxidoreductase; NAD(P)H:(quinone-acceptor) oxidoreductase; NAD(P)H:quinone oxidoreductase; NADH-menadione reductase; NQO1; NQOR-RXN.d.metaexp.CPD-12120_CPD-9969_NADP_NADPH; QR1; dehydrogenase, reduced nicotinamide adenine dinucleotide (phosphate, quinone); diaphorase; flavoprotein NAD(P)H-quinone reductase; menadione oxidoreductase; menadione reductase; naphthoquinone reductase; p-benzoquinone reductase; phylloquinone reductase; reduced NAD(P)H dehydrogenase; reduced nicotinamide-adenine dinucleotide (phosphate) dehydrogenase; viologen accepting pyridine nucleotide oxidoreductase; vitamin K reductase; vitamin-K reductase): NADPH + H+ + DMK-11 = NADP + DMKH2-11
